Lipid IV(A) biosynthesis in Francisella tularensis subsp. holarctica (strain OSU18)

Class: Glycolipid biosynthesis

Sub-pathway: lipid IV(A) from (3R)-3-hydroxytetradecanoyl-[acyl-carrier-protein] and UDP-N-acetyl-alpha-D-glucosamine
Step 2 of 6: UDP-3-O-acyl-N-acetylglucosamine deacetylase, gene lpxC (FTH_1829), UniProt Q0BK05, EC 3.5.1.108
  a UDP-3-O-[(3R)-3-hydroxyacyl]-N-acetyl-alpha-D-glucosamine + H2O = a UDP-3-O-[(3R)-3-hydroxyacyl]-alpha-D-glucosamine + acetate [RHEA:67816]
  Cofactors: Zn(2+)
  Function: Catalyzes the hydrolysis of UDP-3-O-myristoyl-N-acetylglucosamine to form UDP-3-O-myristoylglucosamine and acetate, the committed step in lipid A biosynthesis.
  Evidence for the pathway: by sequence model
Step 6 of 6: Tetraacyldisaccharide 4'-kinase, gene lpxK (FTH_1608), UniProt Q0BKJ4, EC 2.7.1.130
  a lipid A disaccharide + ATP = a lipid IVA + ADP + H(+) [RHEA:67840]
  Function: Transfers the gamma-phosphate of ATP to the 4'-position of a tetraacyldisaccharide 1-phosphate intermediate (termed DS-1-P) to form tetraacyldisaccharide 1,4'-bis-phosphate (lipid IVA).
  Evidence for the pathway: by sequence model
